Asparagine N-linked glycosylation

Organism: Homo sapiens
Source: Reactome R-HSA-446203; GO: protein N-linked glycosylation (GO:0006487)

N-linked glycosylation is the most important form of post-translational modification for proteins synthesized and folded in the Endoplasmic Reticulum (Stanley et al. 2009). An early study in 1999 revealed that about 50% of the proteins in the Swiss-Prot database at the time were N-glycosylated (Apweiler et al. 1999). It is now established that the majority of the proteins in the secretory pathway require glycosylation in order to achieve proper folding.
The addition of an N-glycan to a protein can have several roles (Shental-Bechor & Levy 2009). First, glycans enhance the solubility and stability of the proteins in the ER, the golgi and on the outside of the cell membrane, where the composition of the medium is strongly hydrophilic and where proteins, that are mostly hydrophobic, have difficulty folding properly. Second, N-glycans are used as signal molecules during the folding and transport process of the protein: they have the role of labels to determine when a protein must interact with a chaperon, be transported to the golgi, or targeted for degradation in case of major folding defects. Third, and most importantly, N-glycans on completely folded proteins are involved in a wide range of processes: they help determine the specificity of membrane receptors in innate immunity or in cell-to-cell interactions, they can change the properties of hormones and secreted proteins, or of the proteins in the vesicular system inside the cell.
All N-linked glycans are derived from a common 14-sugar oligosaccharide synthesized in the ER, which is attached co-translationally to a protein while this is being translated inside the reticulum. The process of the synthesis of this glycan, known as Synthesis of the N-glycan precursor or LLO, constitutes one of the most conserved pathways in eukaryotes, and has been also observed in some eubacteria. The attachment usually happens on an asparagine residue within the consensus sequence asparagine-X-threonine by an complex called oligosaccharyl transferase (OST).
After being attached to an unfolded protein, the glycan is used as a label molecule in the folding process (also known as Calnexin/Calreticulin cycle) (Lederkremer 2009). The majority of the glycoproteins in the ER require at least one glycosylated residue in order to achieve proper folding, even if it has been shown that a smaller portion of the proteins in the ER can be folded without this modification.
Once the glycoprotein has achieved proper folding, it is transported via the cis-Golgi through all the Golgi compartments, where the glycan is further modified according to the properties of the glycoprotein. This process involves relatively few enzymes but due to its combinatorial nature, can lead to several millions of different possible modifications. The exact topography of this network of reactions has not been established yet, representing one of the major challenges after the sequencing of the human genome (Hossler et al. 2006).
Since N-glycosylation is involved in an great number of different processes, from cell-cell interaction to folding control, mutations in one of the genes involved in glycan assembly and/or modification can lead to severe development problems (often affecting the central nervous system). All the diseases in genes involved in glycosylation are collectively known as Congenital Disorders of Glycosylation (CDG) (Sparks et al. 2003), and classified as CDG type I for the genes in the LLO synthesis pathway, and CDG type II for the others.
PMID: 19647993, 10580125, 16807922, 19616933

Part of: Post-translational protein modification
Contains the pathways:
- Transport to the Golgi and subsequent modification
- N-glycan trimming in the ER and Calnexin/Calreticulin cycle
- Biosynthesis of the N-glycan precursor (dolichol lipid-linked oligosaccharide, LLO) and transfer to a nascent protein

Steps (the source gives no order):

Step 1. PALM-C36-ASGR1:PALM-C54,58-ASGR2 binds desialated glycoproteins
PALM-C36-ASGR1:PALM-C54,58-ASGR2 [plasma membrane] + proteoglycan [extracellular region] => PALM-C36-ASGR1:PALM-C54,58-ASGR2:proteoglycan [plasma membrane]
Asialoglycoprotein receptors 1 and 2 (ASGR1 and ASGR2) mediate the endocytosis of plasma glycoproteins whose terminal sialic acid residues on their complex carbohydrate moieties has been removed. They can bind each other to form at least a heterodimeric complex (Bischoff et al. 1988). The resultant ligand:receptor complex is internalised and transported to a sorting organelle, where receptor and ligand are disassociated. The receptor then cycles back to the cell membrane surface. Palmitoylation of ASGR1 (Cys36) and ASGR2 (Cys54, 58) is essential for efficient endocytosis of ligand by the clathrin-dependent endocytic pathway and especially for the proper dissociation and delivery of ligand to lysosomes (Saxena et al. 2002, Yik et al. 2002).
Where:
  PALM-C36-ASGR1:PALM-C54,58-ASGR2 = complex of PALM-C54,58-ASGR2, PALM-C36-ASGR1
  PALM-C54,58-ASGR2: with N-palmitoyl-L-cysteine at 54, N-palmitoyl-L-cysteine at 58
  PALM-C36-ASGR1: with N-palmitoyl-L-cysteine at 36
  PALM-C36-ASGR1:PALM-C54,58-ASGR2:proteoglycan = complex of PALM-C36-ASGR1:PALM-C54,58-ASGR2, proteoglycan
PMID: 12089159, 12171918, 2834401

Step 2. Transfer of N-glycan to the protein
glycan G00008 [lumenal side of endoplasmic reticulum membrane] + unfolded protein [endoplasmic reticulum lumen] => unfolded protein:(Glc)3 (GlcNAc)2 (Man)9 (Asn)1 [endoplasmic reticulum lumen] + DOLP [lumenal side of endoplasmic reticulum membrane]
Catalysed by: OST complex [endoplasmic reticulum membrane], dolichyl-diphosphooligosaccharide-protein glycotransferase activity (EC 2.4.99.18)
The 14-sugar N-glycan precursor (aka lipid-linked oligosaccharide, LLO), synthesized in the previous reactions, is attached in a single step to a nascent protein, releasing the dolichyl phosphate anchor and the as-yet unfolded glycoprotein. The reaction occurs cotranslationally as the growing peptide chain leaves a ribosome associated with the ER membrane and enters the ER lumen. This reaction is catalyzed by the oligosaccharyltransferase (OST) complex, comprising at least seven proteins; DAD1 (Dolichyl-diphosphooligosaccharide--protein glycosyltransferase subunit DAD1), DDOST (OST48 in yeast), RPN1 (ribophorin 1), RPN2 (ribophorin 2), OST4, TUSC3 (N33), MAGT1 (magnesium transporter protein 1) and either STT3A or STT3B (Dolichyl-diphosphooligosaccharide--protein glycosyltransferase subunit STT3A and B), which contain the catalytic domain (Kelleher & Gilmore 2006). A mutation in RPN2 is associated with CDG-Ix (Vleugels et al. 2009). The signal for glycosylation is the consensus sequence Asn - X - Thr/Ser, where the first amino acid is always Asn, the second can be any amino acid except for Pro, and the third position may be Thr, Ser or Cys, with a preference for the first (Breuer et al. 2001). Not all Asn - X - Thr/Ser sites are modified in vivo (Petrescu et al. 2004).
Where:
  unfolded protein:(Glc)3 (GlcNAc)2 (Man)9 (Asn)1 = complex of unfolded protein, (Glc)3 (GlcNAc)2 (Man)9 (Asn)1
  (Glc)3 (GlcNAc)2 (Man)9 (Asn)1 = N-{alpha-Glc-(1->2)-alpha-Glc-(1->3)-alpha-Glc-(1->3)-alpha-Man-(1->2)-alpha-Man-(1->2)-alpha-Man-(1->3)-[alpha-Man-(1->2)-alpha-Man-(1->3)-[alpha-Man-(1->2)-alpha-Man-(1->6)]-alpha-Man-(1->6)]-beta-Man-(1->4)-beta-GlcNAc-(1->4)-beta-GlcNAc} group
  DOLP = dolichyl phosphate(2-)
  OST complex = any of OST-A, OST-B
  OST-A = complex of OST-A Subcomplex II, OST Subcomplex III, RPN1:TMEM258
  OST-A Subcomplex II = complex of OSTC, STT3A, OST4
  OST Subcomplex III = complex of DDOST, Dad1, RPN2
  RPN1:TMEM258 = complex of TMEM258, RPN1
  OST-B = complex of OST-B Subcomplex II, OST Subcomplex III, RPN1:TMEM258
  OST-B Subcomplex II = complex of MAGT1,TUSC3, STT3B, OST4
  MAGT1,TUSC3 = any of MAGT1, TUSC3
PMID: 14514716, 11470266, 19835842, 16317064
Leads on, in another pathway, to: Trimming of the first glucose by by mannosyl-oligosaccharide glucosidase (in N-glycan trimming in the ER and Calnexin/Calreticulin cycle)

Step 3. B4GALNT2 transfers GalNAc from UDP-GalNAc to Sial-Gal-GlcNAc-Gal to form the Sd(a) antigen on UMOD
UMOD {galactosylated residue} + UDP-Gal => Sda-UMOD + UDP
Location: Golgi lumen
Catalysed by: B4GALNT2 [Golgi membrane], acetylgalactosaminyltransferase activity (EC 2.4.1)
The histo-blood group antigen Sda was discovered to be a dominant character found in more than 90 % of Caucasian red blood cells. In addition to erythrocytes, the Sda antigen is also found in other tissues and body fluids, particularly in urine of humans and other mammals. The Sda antigen shares a common minimal saccharide structure (GalNAc-beta1-4[Neu5Ac-alpha2-3]Gal-beta-) with the Cad antigen. Both antigens contain a pentasaccharide structure, the Sda antigen's structure being GalNAc-beta1-4[Neu5Ac-alpha2-3]Gal-beta1-4GlcNAc-beta1-3Gal. The last step in the biosynthesis of both Sda and Cad antigens is catalysed by beta-1,4 N-acetylgalactosaminyltransferase 2 (B4GALNT2), a Golgi membrane protein that transfers N-acetylgalactosamine (GalNAc) from UDP-GalNAc to position C4 of the Gal residue of the Neu5Ac-alpha2-3Gal-beta1 sequence (Montiel et al. 2003, Lo Presti et al. 2003, Dall'Olio et al. 2014). Both antigens can be expressed by N- or O-linked chains of glycoproteins. Tamm–Horsfall glycoprotein (THGP, aka UMOD) is a major carrier of the Sda antigen in urine (Soh et al. 1980, Serafini-Cessi & Conte 1982). After proteolytic cleavage, UMOD is secreted into the urine where it may play roles in colloid osmotic pressure, retarding passage of positively charged electrolytes, preventing urinary tract infection and modulateing formation of supersaturated salts and their crystals (Schmid et al. 2010).
Where:
  UDP-Gal = UDP-alpha-D-galactose(2-)
  Sda-UMOD: with galactosylated residue
PMID: 14688233, 6156677, 12678917, 24112972, 7072193, 20798515

Members (sub-pathways included) (293): ACTR10, ACTR1A, ALG1, ALG10, ALG10B, ALG11, ALG12, ALG13, ALG14, ALG2, ALG3, ALG5, ALG6, ALG8, ALG9, AMDHD2, AMFR, ANK1, ANK2, ANK3, ANKRD28, ARCN1, AREG, ARF1, ARF3, ARF4, ARF5, ARFGAP1, ARFGAP2, ARFGAP3, ASGR1, ASGR2, B4GALNT2, B4GALT1, B4GALT2, B4GALT3, B4GALT4, B4GALT5, B4GALT6, BET1, BET1L, CALR, CANX, CAPZA1, CAPZA2, CAPZA3, CAPZB, CD55, CD59, CGA, CHST10, CHST8, CMAS, CNIH1, CNIH2, CNIH3, COG1, COG2, COG3, COG4, COG5, COG6, COG7, COG8, COL7A1, COPA, COPB1, COPB2, COPE, COPG1, COPG2, COPZ1, COPZ2, CSNK1D, CTSA, CTSC, CTSZ, DAD1, DCTN1, DCTN2, DCTN3, DCTN4, DCTN5, DCTN6, DDOST, DERL1, DERL2, DHDDS, DHRSX, DOLK, DOLPP1, DPAGT1, DPM1, DPM2, DPM3, DYNC1H1, DYNC1I1, DYNC1I2, DYNC1LI1, DYNC1LI2, DYNLL1, DYNLL2, EDEM1, EDEM2, EDEM3, ENGASE, F5, F8, FCSK, FOLR1, FPGT, FUCA1, FUOM, FUT3, FUT8, GANAB, GBF1, GFPT1, GFPT2, GFUS, GLB1, GMDS, GMPPA, GMPPB, GNE, GNPNAT1, GOLGA2, GOLGB1, GORASP1, GOSR1, GOSR2, GRIA1, HK1, INS, KDELR1, KDELR2, KDELR3, LHB, LMAN1, LMAN1L, LMAN2, LMAN2L, MAGT1, MAN1A1, MAN1A2, MAN1B1, MAN1C1, MAN2A1, MAN2A2, MANEA, MARCHF6, MCFD2, MGAT1, MGAT2, MGAT3, MGAT4A, MGAT4B, MGAT4C, MGAT5, MIA2, MIA3, MLEC, MOGS, MPDU1, MPI, MVD, NAGK, NANP, NANS, NAPA, NAPB, NAPG, NEU1, NEU2, NEU3, NEU4, NGLY1, NPL, NSF, NUDT14, NUS1, OS9, OST4, OSTC, PDIA3, PGM3, PMM1, PMM2, PPP6C, PPP6R1, PPP6R3, PREB, PRKCSH, PSMC1, RAB1A, RAB1B, RAD23B, RENBP, RFT1, RNF103, RNF139, RNF185, RNF5, RPN1, RPN2, RPS27A, SAR1B, SCFD1, SEC13, SEC16A, SEC16B, SEC22A, SEC22B, SEC22C, SEC23A, SEC23IP, SEC24A, SEC24B, SEC24C, SEC24D, SEC31A, SEC31B, SEL1L, SERPINA1, SLC17A5, SLC35A1, SLC35C1, SPTA1, SPTAN1, SPTB, SPTBN1, SPTBN2, SPTBN4, SPTBN5, SRD5A3, ST3GAL1, ST3GAL2, ST3GAL3, ST3GAL4, ST3GAL5, ST3GAL6, ST6GAL1, ST6GAL2, ST6GALNAC1, ST6GALNAC2, ST6GALNAC3, ST6GALNAC4, ST6GALNAC5, ST6GALNAC6, ST8SIA1, ST8SIA2, ST8SIA3, ST8SIA4, ST8SIA5, ST8SIA6, STT3A, STT3B, STX17, STX5, SYVN1, TBC1D20, TFG, TGFA, TMED10, TMED2, TMED3, TMED7, TMED9, TMEM115, TMEM258, TRAPPC1, TRAPPC10, TRAPPC2, TRAPPC2L, TRAPPC3, TRAPPC4, TRAPPC5, TRAPPC6A, TRAPPC6B, TRAPPC9, TRIM13, TUSC3, UAP1, UBA52, UBB, UBC, UBXN1, UGGT1, UGGT2, UMOD, USO1, VCP, YKT6